SMAD4 (SMAD family member 4)
Signalling relations curated in SPIKE. Organism: Homo sapiens.

Member of: SMAD4-FOXOs (complex); R-SMAD (family)
Upstream: Foxos activates (+) SMAD4 by transcription regulation [van der Vos 2008, PMID 18391971]
Upstream: COPS5 inhibits (-) SMAD4 by ubiquitination [Cabral 1991, PMID 1818334]
Upstream: PIAS1 activates (+) SMAD4 by sumoylation [Ohshima 2003, PMID 14514699]
Upstream: PIAS2 activates (+) SMAD4 by sumoylation [Ohshima 2003, PMID 14514699]
Downstream: SMAD4 activates (+) MIR155HG by transcription regulation [Kong 2008, PMID 18794355]
Downstream: SMAD4 activates (+) DAPK1 by translational regulation [Jang 2002, PMID 11740493]
Downstream: SMAD4 activates (+) GNRHR by transcription regulation [Cheng 2005, PMID 15561800]
Downstream: SMAD4 activates (+) IL10 by transcription regulation [Saraiva 2010, PMID 20154735]
Interacts with: TRAP1 [PMID 11278302]; JUN [PMID 10220381]; ATF2 [PMID 10085140]; DCP1A (IP) [PMID 12023040, 15231748, 16189514]; PRPF40A (IP) [PMID 15231748, 16713569]; PSG9 (Y2H) [PMID 15231748]; PIAS3 (IP) [PMID 16189514]; MEF2A (IP) [PMID 16189514]; EIF4ENIF1 (IP) [PMID 16713569]; ATF7IP (Y2H) [PMID 15231748]; ACVR1B (IP) [PMID 16189514]; HDLBP (Y2H) [PMID 15231748]; PARD3 [PMID 12650946]; CSH1 (IP) [PMID 16189514]; MYOD1 (Y2H) [PMID 15231748]; PAPPA2 (Y2H) [PMID 15231748]; FOXO4 [PMID 15084259]; SMAD5 (IP) [PMID 15231748, 16189514]; SMAD9 (IP) [PMID 16189514]; EID2 [PMID 14612439]; MED15 [PMID 12167862]; CTNNB1 [PMID 12000714]; AR (IP) [PMID 16713569]; PRKAR2A [PMID 14966294]; MAX (IP) [PMID 16189514]
Interacts with: DNAJB2 (IP) [PMID 15231748, 16189514]; SPTBN1 [PMID 12543979]; HOXA9 (IP) [PMID 11042172, 16189514]; SP1 [PMID 10878024]; SNRNP70 (Y2H) [PMID 15231748]; UHRF2 (Y2H) [PMID 15231748]; TDG (Y2H) [PMID 15231748]; TCTA (IP) [PMID 15231748, 16189514]; TOB1 (IP) [PMID 16189514]; GPNMB (IP) [PMID 15231748, 16189514]; FOXO1 [PMID 15084259]; SMAD3 (IP) [PMID 9311995, 15231748, 16189514, 19135894]; CSH2 (Y2H) [PMID 15231748]; COPS5 (IP) [PMID 16713569]; NUP214 [PMID 12917407]; SKIL [PMID 10531062, 15231748]; FOXH1 [PMID 9288972]; DVL1 [PMID 12650946]; ESR1 [PMID 11555647]; TM9SF2 (Y2H) [PMID 15231748]; CITED1 [PMID 9707553]; JUNB (IP) [PMID 10220381, 15231748, 16189514]; VPS39 [PMID 12941698]; ZBED5 (Y2H) [PMID 15231748]; RMND5B (Y2H) [PMID 15231748]
Interacts with: STK11IP (IP) [PMID 16189514]; PSG2 (Y2H) [PMID 15231748]; BTRC (IP) [PMID 14988407, 16189514]; ERBIN [PMID 12650946]; FBLN1 (IP) [PMID 15231748, 16713569]; HMG20A (IP) [PMID 15231748, 16189514]; JUND [PMID 10220381]; TENM3 (Y2H) [PMID 15231748]; RBL1 (IP) [PMID 16189514]; SMAD2 (Y2H) [PMID 9311995, 12167862, 17145710, 19135894]; PSMD11 (Y2H) [PMID 15231748]; USB1 (Y2H) [PMID 15231748]; CNKSR1 (IP) [PMID 15231748, 16189514]; RALA (Y2H) [PMID 15231748]; PIAS1 (Y2H) [PMID 15231748]; SKI (Y2H) [PMID 10485843, 15231748, 17145710]; DHX16 (IP) [PMID 16713569]; RFX1 (Y2H) [PMID 15231748]; TRIM33 (IP) [PMID 19135894]; CEBPB (Y2H) [PMID 12202226, 16959612, 17145710]; NELFCD (IP) [PMID 15231748, 16189514]; SNIP1 [PMID 10887155]; RPL28 (IP) [PMID 15231748, 16189514]; MAPK13 (IP) [PMID 15231748, 16189514]; USP9X (IP) [PMID 19135894]
Interacts with: SMAD1 (IP) [PMID 15231748, 16189514]; EWSR1 (IP) [PMID 16189514, 16713569]; ZMYM2 (Y2H) [PMID 15231748]; PRKAR1B [PMID 14966294]; XPO5 (IP) [PMID 15231748, 16189514]; FADS2 (IP) [PMID 16713569]; UBE2I (IP) [PMID 15231748, 16189514, 16713569]; HNF4A [PMID 12631740]; LEF1 [PMID 10890911]; EEF1A1 (IP) [PMID 15231748, 16189514]; ZNF423 (IP) [PMID 16713569]; FOXO3 [PMID 15084259]; DLX1 (IP) [PMID 16189514]; CD59 (IP) [PMID 15231748, 16189514]; TGFBRAP1 (IP) [PMID 16189514]; EFEMP1 (IP) [PMID 16713569]; DCP1B (Y2H) [PMID 15231748]; DACH1 (Y2H) [PMID 14525983, 17145710]